Reaction: ent-kaur-19-al-17-oate (MNXM1365607) + 2 H(+) (MNXM1) + O2 (MNXM735438) + NADPH (MNXM738702) = Ent-kauran-17,19-dioic acid (MNXM1368716) + NADP(+) (MNXM5) + H2O (WATER)
Mass and charge balanced.

The same reaction in each source database:
- ModelSEED: NADPH + O2 + ent-kaur-19-al-17-oate = H2O + NADP + ent-kauran-17,19-dioate

Names: RXN-12598.c
EC numbers: 1.14.13.-
Source identifiers: ModelSEED rxn23033
MetaNetX MNXR196678
